A KEGG ortholog group

## Pathways
  IgSF CAM signaling (map04517)
  Adherens junction (map04520)
  Regulation of actin cytoskeleton (map04810)
  Proteoglycans in cancer (map05205)

## Functional classification
  KEGG Orthology (KO) > Brite Hierarchies > Protein families: signaling and cellular processes > Cytoskeleton proteins
  KEGG Orthology (KO) > Brite Hierarchies > Protein families: signaling and cellular processes > Exosome
  Cytoskeleton proteins > Eukaryotic cytoskeleton proteins > Actin filaments / Microfilaments > Actin-binding proteins > Others
  Exosome > Exosomal proteins > Exosomal proteins of haemopoietic cells  (B-cell, T-cell, DC-cell, reticulocyte, and mast cell)
  Exosome > Exosomal proteins > Exosomal proteins of breast milk
  Exosome > Exosomal proteins > Exosomal proteins of other body fluids (saliva and urine)
  Exosome > Exosomal proteins > Exosomal proteins of colorectal cancer cells

This ortholog is Ras GTPase-activating-like protein IQGAP1.
KEGG ortholog K16848
Symbol: IQGAP1

## Genes in model organisms
  Homo sapiens (human): IQGAP1
  Mus musculus (house mouse): Iqgap1
  Rattus norvegicus (rat): Iqgap1
  Danio rerio (zebrafish): iqgap1

## References
  Noritake J et al. IQGAP1: a key regulator of adhesion and migration. J Cell Sci 118:2085-92 (2005) doi:10.1242/jcs.02379
  Brown MD and Sacks DB. IQGAP1 in cellular signaling: bridging the GAP. Trends Cell Biol 16:242-9 (2006) doi:10.1016/j.tcb.2006.03.002
  Li Z et al. IQGAP1 promotes neurite outgrowth in a phosphorylation-dependent manner. J Biol Chem 280:13871-8 (2005) doi:10.1074/jbc.M413482200
